EC 1.13.12.19: 2-oxoglutarate dioxygenase (ethene-forming) (BRENDA) (part 1 of 2)
Synonyms: 2-oxoglutarate-Fe(II) oxygenase, 2OG-Fe(II) oxygenase, EFE, ethylene forming enzyme, ethylene-forming enzyme, More, PsEFE
MetaCyc pathways: ethene biosynthesis II (microbes); ethene biosynthesis IV (engineered); ethene biosynthesis V (engineered)

Protein:
- Pseudomonas syringae, Penicillium digitatum [Johansson 2013, Eckert 2014, Lynch 2016, Li 2018]
- efe (P32021); Pseudomonas savastanoi pv. phaseolicola, Pseudomonas savastanoi pv. phaseolicola PK2 [Martinez 2016, Martinez 2017, Zhang 2017, Johansson 2017, Copeland 2021, Xue 2019]
- efe (P32021) (gene is encoded by an indigenous plasmid, designated pPSP1; pv. phaseolicola PK2); Pseudomonas syringae [Fukuda 1992b]
- efe (P32021) (i.e. Kudzu strain); Pseudomonas savastanoi pv. phaseolicola, Pseudomonas savastanoi pv. phaseolicola PK2 [Eckert 2014]
- efe (P32021) (pv. phaseolicola PK2); Pseudomonas syringae [Fukuda 1992a, Nagahama 1998, Araki 2000]
- efe (P32021) (pv. phaseolicola PK2, enzyme catalyzes the formation of ethylene and succinate from 2-oxoglutarate, reactions of EC 1.13.12.19 and EC 1.14.11.34); Pseudomonas syringae [Nagahama 1991]
- efe (Q549K5) (the Kudzu strain); Pseudomonas savastanoi pv. phaseolicola, Pseudomonas savastanoi pv. phaseolicola PK2 [Veetil 2017]
- efe (Q7BS32); Pseudomonas savastanoi pv. glycinea [Eckert 2014]
- efe (Q8XPV7); Ralstonia solanacearum [Eckert 2014]
- efe (Q9Z3T0); Pseudomonas syringae pv. pisi [Johansson 2017]

Reaction and mechanism:
- 2-oxoglutarate + O2 = ethene + 3 CO2 + H2O (Pseudomonas syringae ethylene-forming enzyme reveal a branched mechanism. In one branch, an apparently typical 2-oxoglutarate oxygenase reaction to give succinate, carbon dioxide, and sometimes pyrroline-5-carboxylate occurs, reaction of EC 1.13.11.34. Alternatively, Grob-type oxidative fragmentation of a 2-oxoglutarate-derived intermediate occurs to give ethylene and carbon dioxide, EC 1.13.12.19. Fragmentation to give ethylene is promoted by binding of L-arginine in a nonoxidized conformation and of 2-oxoglutarate in an unprecedented high-energy conformation that favors ethylene, relative to succinate formation. Induced fit reaction mechanism, detailed overview); Pseudomonas savastanoi pv. phaseolicola [Zhang 2017]
- 2-oxoglutarate + O2 = ethene + 3 CO2 + H2O (mechanism of ethylene formation, and two-pathway reaction mechanism of EFE, structure-function relationship); Pseudomonas savastanoi pv. phaseolicola [Martinez 2017]
- 2-oxoglutarate + O2 = ethene + 3 CO2 + H2O (reaction mechanism, overview); Penicillium digitatum, Pseudomonas savastanoi pv. phaseolicola, Pseudomonas savastanoi pv. glycinea, Ralstonia solanacearum [Eckert 2014]

Natural substrates and products:
- 2-oxoglutarate + O2 -> ethene + 3 CO2 + H2O; Pseudomonas syringae, Pseudomonas savastanoi pv. phaseolicola [Li 2018, Copeland 2021, Xue 2019]
- 2-oxoglutarate + O2 -> ethylene + 3 CO2 + H2O; Pseudomonas savastanoi pv. phaseolicola, Pseudomonas savastanoi pv. phaseolicola PK2, Pseudomonas syringae, Pseudomonas syringae pv. pisi [Martinez 2016, Martinez 2017, Veetil 2017, Zhang 2017, Lynch 2016, Johansson 2017]
- 3 2-oxoglutarate + L-arginine + 3 O2 -> 2 C2H4 + succinate + 7 CO2 + 3 H2O + guanidine + L-DELTA1-pyrroline-5-carboxylate (cf. EC 1.14.11.34); Penicillium digitatum, Pseudomonas savastanoi pv. phaseolicola, Pseudomonas savastanoi pv. glycinea, Ralstonia solanacearum, Pseudomonas savastanoi pv. phaseolicola PK2, Pseudomonas syringae [Eckert 2014, Lynch 2016]

Substrates and products:
- Pseudomonas syringae ethylene-forming enzyme reveal a branched mechanism. In one branch, an apparently typical 2-oxoglutarate oxygenase reaction to give succinate, carbon dioxide, and sometimes pyrroline-5-carboxylate occurs, reaction of EC 1.13.11.34. Alternatively, Grob-type oxidative fragmentation of a 2-oxoglutarate-derived intermediate occurs to give ethylene and carbon dioxide, EC 1.13.12.19. Fragmentation to give ethylene is promoted by binding of L-arginine in a nonoxidized conformation and of 2-oxoglutarate in an unprecedented high-energy conformation that favors ethylene, relative to succinate formation. Role for Tyr192 in catalysis, substrate binding structures, structure-function analysis, overview; Pseudomonas savastanoi pv. phaseolicola [Zhang 2017]
- cf. EC 1.14.11.34, reaction via 5-hydroxyarginine. Selected L-Arg derivatives induce ethylene formation without undergoing hydroxylation, demonstrating that ethylene production and L-Arg hydroxylation activities are not linked. Enzyme EFE utilizes the alternative 2-oxo acid 2-oxoadipate as a cosubstrate (forming glutaric acid) during the hydroxylation of L-Arg, with this reaction unlinked from ethylene formation. The amount of ethylene produced is more than twice the levels of succinate, L-DELTA1-pyrroline-5-carboxylate, or guanidine generated; Pseudomonas savastanoi pv. phaseolicola, Pseudomonas savastanoi pv. phaseolicola PK2 [Martinez 2016]
- enzyme catalyzes the formation of ethylene and succinate from 2-oxoglutarate, at a molar ratio of 2:l, reactions of EC 1.13.12.19 and EC 1.14.11.34. In the main reaction, 2-oxoglutarate is dioxygenated to produce one molecule of ethylene and three molecules of carbon dioxide. In the sub-reaction, both 2-oxoglutarate and L-arginine are mono-oxygenated to yield succinate plus carbon dioxide and L-hydroxyarginine, respectively, the latter being further transformed to guanidine and L-delta-pyrroline-5-carboxylate. Dual-circuit mechanism for the entire reaction is proposed, in which the binding of L-arginine and 2-oxoglutarate in a Schiff-base structure generates a common intermediate for two reactions; Pseudomonas syringae [Fukuda 1992a]
- presence of 2-oxoglutarate, L-arginine, Fe2+ and oxygen is essential for the enzymic reaction; Pseudomonas syringae [Nagahama 1991]
- substrate binding structures, crystal structure analysis, overview. In all cases of bound 2-oxoglutarate, the carboxylate distal to the metal is stabilized by a salt bridge with R277, and the carboxylate coordinating the metal is stabilized by hydrogen bonds with R171. The C1-carboxylate oxygen of 2-oxoglutarate binds approximately trans to the distal H268 and the C2-oxo oxygen binds opposite D191. L-Arg binds near, but does not coordinate, the metal center in EFE-Mn-2OG-L-Arg; Pseudomonas savastanoi pv. phaseolicola, Pseudomonas savastanoi pv. phaseolicola PK2 [Martinez 2017]
- 2-oxoglutarate + O2 -> ethene + 3 CO2 + H2O (in the other reaction [EC 1.14.20.7, 2-oxoglutarate/L-arginine monooxygenase/decarboxylase (succinate-forming)] the enzyme catalyses the mono-oxygenation of both 2-oxoglutarate and L-arginine, forming succinate, carbon dioxide and L-hydroxyarginine, which is subsequently cleaved into guanidine and (S)-1-pyrroline-5-carboxylate. An iron(IV)-oxo intermediate initiates L-arginine oxidation but not ethylene production by the 2-oxoglutarate-dependent oxygenase, ethylene-forming enzyme); Pseudomonas savastanoi pv. phaseolicola [Copeland 2021]
- 2-oxoglutarate + O2 -> ethene + 3 CO2 + H2O (in the other reaction [EC 1.14.20.7, 2-oxoglutarate/L-arginine monooxygenase/decarboxylase (succinate-forming)] the enzyme catalyses the mono-oxygenation of both 2-oxoglutarate and L-arginine, forming succinate, carbon dioxide and L-hydroxyarginine, which is subsequently cleaved into guanidine and (S)-1-pyrroline-5-carboxylate. The reaction mechanism of the enzyme (EFE) is studied with QM/MM methods. Based on the results, a branched pathway for the enzyme that can lead either to ethylene or to succinate via L-Arg hydroxylation is proposed. After formation of the Fe-O2 species, the nucleophilic attack of distal oxygen on the keto carbon of 2-oxoglutarate is accompanied by the breaking of the C1-C2 bond in 2-oxoglutarate, leading to an FeII-peroxysuccinate complex with a dissociated CO2. This FeII-peroxysuccinate species serves as the branch point intermediate in the dual transformations by EFE. It can proceed in two directions. In one branch, the subsequent O-O bond cleavage generates the succinate-bound FeIV-oxo intermediate. Next a nearby water molecule binds to the iron to form a hexacoordinated FeIV-oxo intermediate. Hydrogen atom abstraction from L-Arg, hydroxyl radical rebound, and elimination of guanidine from the hydroxylated L-Arg product complete the cycle. This represents the well-established mechanism for substrate oxidation by Fe/2OG oxygenases. Alternatively, starting from FeII-peroxysuccinate, the CO2 insertion into the Fe-O bond gives a peroxic anhydride species. Further steps, including the water binding, O-O bond cleavage, intermolecular proton transfer, and two consecutive C-C bond breaking steps, result in the formation of ethylene. According to the proposed reaction mechanism of EFE, a competition between the CO2 insertion and the O-O bond cleavage from the branch point intermediate governs the product selectivity. The calculated reaction barriers show a preference for the CO2 insertion reaction); Pseudomonas savastanoi pv. phaseolicola [Xue 2019]
- 2-oxoglutarate + O2 -> ethylene + 3 CO2 + H2O; Pseudomonas syringae [Nagahama 1998, Johansson 2013]
- 2-oxoglutarate + O2 -> ethylene + 3 CO2 + H2O (enzyme is highly specific for substrate 2-oxoglutarate); Pseudomonas syringae [Nagahama 1991]
- 2-oxoglutarate + O2 -> ethylene + 3 CO2 + H2O (ethylene forming reaction); Pseudomonas savastanoi pv. phaseolicola, Pseudomonas savastanoi pv. phaseolicola PK2 [Martinez 2017]
- 2-oxoglutarate + O2 -> ethylene + 3 CO2 + H2O (the enzyme is dependent on 2-oxoglutarate); Pseudomonas savastanoi pv. phaseolicola [Zhang 2017]
- 2-oxoglutarate + O2 -> ethylene + ? (presence of oxygen is essential for the ethylene forming reaction by EFE); Pseudomonas syringae [Fukuda 1992a]
- 3 2-oxoglutarate + L-arginine + 3 O2 -> 2 C2H4 + succinate + 7 CO2 + 3 H2O + guanidine + L-DELTA1-pyrroline-5-carboxylate (cf. EC 1.14.11.34, reaction, mechanism of the two reaction catalyzed at the same time, overview. Enzyme EFE converts 2-oxoglutarate into ethylene plus three CO2 molecules while also catalyzing the C5 hydroxylation of L-arginine driven by the oxidative decarboxylation of 2-oxoglutarate to form succinate and CO2); Pseudomonas savastanoi pv. phaseolicola, Pseudomonas savastanoi pv. phaseolicola PK2 [Martinez 2017]

Metals and ions:
- Fe2+ (Fe2+-dependent enzyme); Pseudomonas savastanoi pv. phaseolicola [Copeland 2021, Xue 2019]
- Fe2+ (at the active site, enzyme acts as a bidentate ligand and it forms a complex with Fe2+. The Fe2+ is further coordinated to a tridentate Schiff base of 2-oxoglutarate and L-arginine, whose terminal carboxylate and guanidino groups are trapped by binding sites I and II on the enzyme, respectively); Pseudomonas syringae [Fukuda 1992a]
- Fe2+ (dependent on, required for catalysis); Pseudomonas savastanoi pv. phaseolicola, Penicillium digitatum, Pseudomonas savastanoi pv. glycinea, Ralstonia solanacearum [Martinez 2016, Eckert 2014]
- Fe2+ (dependent on, required for catalysis. The overall metal-binding mode of PsEFE is relatively typical for 2OG oxygenases, with the metal coordinated by His189 (C terminus of DSBH II), Asp191 (loop linking DSBH II and III), and His268 (N-terminus of DSBH VII)); Pseudomonas savastanoi pv. phaseolicola [Zhang 2017]
- Fe2+ (dependent on, residues H189, D191 and H268 are responsible for binding the Fe(II) ligand); Pseudomonas savastanoi pv. phaseolicola, Pseudomonas syringae pv. pisi [Johansson 2017]
- Fe2+ (non-heme Fe(II)-dependent ethylene-forming enzyme, the metal ion is hexa-coordinated); Pseudomonas savastanoi pv. phaseolicola [Martinez 2017]
- Fe2+ (required, KM value 0.059 mM); Pseudomonas syringae [Nagahama 1991]
- Fe2+ (the nonheme iron(II) oxygenase catalyzes the oxidative decarboxylation of 2-oxoglutarate to succinate and CO2 to generate a highly reactive iron species that hydroxylates a specific alkane C-H bond, in this case targeting L-arginine (Arg) for hydroxylation); Pseudomonas syringae [Li 2018]

Activators (+):
- ascorbate (required); Pseudomonas savastanoi pv. phaseolicola [Martinez 2016]
- ascorbate (stimulates); Pseudomonas savastanoi pv. phaseolicola [Zhang 2017]
- D-arginine (3% of the activity with L-arginine); Pseudomonas syringae [Nagahama 1991]
- DTT (stimulates); Pseudomonas savastanoi pv. phaseolicola [Zhang 2017]
- L-arginine (highly specific for cofactor L-arginine, KM value 0.018 mM); Pseudomonas syringae [Nagahama 1991]
- L-canavanine sulfate (7% of the activity with L-arginine); Pseudomonas syringae [Nagahama 1991]

Inhibitors (-):
- 4,5-dihydroxy-1,3-benzene disulfonic acid (1 mM, 0.8% residual activity); Pseudomonas syringae [Nagahama 1991]
- 5,5'-dithio-bis(2-nitrobenzoate) (1 mM, 0.7% residual activity); Pseudomonas syringae [Nagahama 1991]
- CoCl2 (1 mM, 20% residual activity); Pseudomonas syringae [Nagahama 1991]
- CuSO4 (1 mM, 50% residual activity); Pseudomonas syringae [Nagahama 1991]
- EDTA (1 mM, 1% residual activity); Pseudomonas syringae [Nagahama 1991]
- H2O2 (1 mM, 0.7% residual activity); Pseudomonas syringae [Nagahama 1991]
- MnCl2 (1 mM, 6% residual activity); Pseudomonas syringae [Nagahama 1991]
- N-oxalylglycine; Pseudomonas savastanoi pv. phaseolicola [Martinez 2017]
- N-oxalylglycine (an unreactive 2-oxoglutarate analogue, enzyme binding structure analysis, overview); Pseudomonas savastanoi pv. phaseolicola [Zhang 2017]
- n-propyl gallate (1 mM, 1% residual activity); Pseudomonas syringae [Nagahama 1991]
- Sodium azide (1 mM, 90% residual activity); Pseudomonas syringae [Nagahama 1991]

KM:
- 0.006 mM for 2-oxoglutarate (mutant H305Q, pH 8.0, 25°C); Pseudomonas syringae [Nagahama 1998]
- 0.007 mM for 2-oxoglutarate (mutant H168Q, pH 8.0, 25°C); Pseudomonas syringae [Nagahama 1998]
- 0.007 mM for 2-oxoglutarate (mutant H284Q, pH 8.0, 25°C); Pseudomonas syringae [Nagahama 1998]
- 0.008 mM for 2-oxoglutarate (mutant H335Q, pH 8.0, 25°C); Pseudomonas syringae [Nagahama 1998]
- 0.01 mM for 2-oxoglutarate (mutant H309Q, pH 8.0, 25°C); Pseudomonas syringae [Nagahama 1998]
- 0.011 mM for 2-oxoglutarate (mutant H169Q, pH 8.0, 25°C); Pseudomonas syringae [Nagahama 1998]
- 0.013 mM for 2-oxoglutarate (wild-type, pH 8.0, 25°C); Pseudomonas syringae [Nagahama 1998]
- 0.015 mM for 2-oxoglutarate (mutant H116Q, pH 8.0, 25°C); Pseudomonas syringae [Nagahama 1998]
- 0.019 mM for 2-oxoglutarate (pH 8.0, 25°C); Pseudomonas syringae [Nagahama 1991]
- 0.033 mM for 2-oxoglutarate (mutant H268Q, pH 8.0, 25°C); Pseudomonas syringae [Nagahama 1998]

kcat:
- 0.009 s-1 for 2-oxoglutarate (mutant H268Q, pH 8.0, 25°C); Pseudomonas syringae [Nagahama 1998]
- 0.01 s-1 for 2-oxoglutarate (mutant H284Q, pH 8.0, 25°C); Pseudomonas syringae [Nagahama 1998]
- 0.012 s-1 for 2-oxoglutarate (mutant H116Q, pH 8.0, 25°C); Pseudomonas syringae [Nagahama 1998]
- 0.015 s-1 for 2-oxoglutarate (mutant H168Q, pH 8.0, 25°C); Pseudomonas syringae [Nagahama 1998]
- 0.017 s-1 for 2-oxoglutarate (mutant H309Q, pH 8.0, 25°C); Pseudomonas syringae [Nagahama 1998]
- 0.047 s-1 for 2-oxoglutarate (mutant H169Q, pH 8.0, 25°C); Pseudomonas syringae [Nagahama 1998]
- 0.2 s-1 for 2-oxoglutarate (mutant H305Q, pH 8.0, 25°C); Pseudomonas syringae [Nagahama 1998]
- 0.3 s-1 for 2-oxoglutarate (mutant H335Q, pH 8.0, 25°C); Pseudomonas syringae [Nagahama 1998]
- 0.5 s-1 for 2-oxoglutarate (wild-type, pH 8.0, 25°C); Pseudomonas syringae [Nagahama 1998]

kcat/KM:
- 0.27 mM-1 s-1 for 2-oxoglutarate (mutant H268Q, pH 8.0, 25°C); Pseudomonas syringae [Nagahama 1998]
- 0.8 mM-1 s-1 for 2-oxoglutarate (mutant H116Q, pH 8.0, 25°C); Pseudomonas syringae [Nagahama 1998]
- 1.43 mM-1 s-1 for 2-oxoglutarate (mutant H284Q, pH 8.0, 25°C); Pseudomonas syringae [Nagahama 1998]
- 1.67 mM-1 s-1 for 2-oxoglutarate (mutant H309Q, pH 8.0, 25°C); Pseudomonas syringae [Nagahama 1998]
- 2.14 mM-1 s-1 for 2-oxoglutarate (mutant H168Q, pH 8.0, 25°C); Pseudomonas syringae [Nagahama 1998]
- 33.3 mM-1 s-1 for 2-oxoglutarate (mutant H305Q, pH 8.0, 25°C); Pseudomonas syringae [Nagahama 1998]
- 37.5 mM-1 s-1 for 2-oxoglutarate (mutant H335Q, pH 8.0, 25°C); Pseudomonas syringae [Nagahama 1998]
- 38.5 mM-1 s-1 for 2-oxoglutarate (wild-type, pH 8.0, 25°C); Pseudomonas syringae [Nagahama 1998]
- 4.24 mM-1 s-1 for 2-oxoglutarate (mutant H169Q, pH 8.0, 25°C); Pseudomonas syringae [Nagahama 1998]

Specific activity:
- 660 µmol/min/mg (pH 8.0, 25°C); Pseudomonas syringae [Nagahama 1991]

Function:
- three of the amino acids correlating with ethylene production are located in the predicted 2-oxoglutarate binding domain, a protein domain specific for the EFE-class that is essential for activity. Residues H189, D191 and H268 are responsible for binding the Fe(II) ligand; Pseudomonas savastanoi pv. phaseolicola, Pseudomonas syringae pv. pisi [Johansson 2017]
- evolution (emzyme PsEFE should be regarded as a hybrid of subgroups I and II, in terms of its classification); Pseudomonas savastanoi pv. phaseolicola [Zhang 2017]
- evolution (enzyme EFE is a member of the mononuclear non-heme Fe(II)- and 2-oxoglutarate (2OG)-dependent oxygenase superfamily. It contains a double-stranded beta-helix (DSBH, also known as the jellyroll or cupin fold) core typically found in members of the Fe(II)/2OG-dependent oxygenases); Pseudomonas savastanoi pv. phaseolicola [Martinez 2017]
- evolution (ethylene-forming enzyme (EFE) is a member of the mononuclear non-heme Fe(II)- and 2-oxoglutarate (2OG)-dependent oxygenase superfamily); Pseudomonas savastanoi pv. phaseolicola [Martinez 2016]
- evolution (the enzyme belongs to a subclass of 2-oxoglutarate/Fe(II) dependent dioxygenases, structure-function analysis of the ethylene forming subclass of 2-oxoglutarate/Fe(II)-dependent dioxygenases, overview); Pseudomonas syringae pv. pisi [Johansson 2017]
- evolution (the enzyme belongs to a subclass of 2-oxoglutarate/Fe(II) dependent dioxygenases, structure-function analysis of the ethylene forming subclass of 2-oxoglutarate/Fe(II)-dependent dioxygenases,overview); Pseudomonas savastanoi pv. phaseolicola [Johansson 2017]
- metabolism (analysis enzyme EFE reaction and cellular carbon flux, overview); Penicillium digitatum, Pseudomonas savastanoi pv. phaseolicola, Pseudomonas savastanoi pv. glycinea, Ralstonia solanacearum [Eckert 2014]
- physiological function (a non-heme Fe(II)- and 2-oxoglutarate-dependent ethylene-forming enzyme, EFE converts 2-oxoglutarate into ethylene plus three CO2 molecules while also catalyzing the C5 hydroxylation of L-arginine driven by the oxidative decarboxylation of 2-oxoglutarate to form succinate and CO2); Pseudomonas savastanoi pv. phaseolicola [Martinez 2017]
- physiological function (in the presence of O2, the enzyme catalyzes ethylene formation from the substrates 2-oxoglutarate and L-arginine); Pseudomonas syringae [Lynch 2016]
- physiological function (the enzyme is reported to simultaneously catalyze the conversion of 2OG into ethylene plus three CO2 and the Cdelta hydroxylation of L-arginine (L-Arg) while oxidatively decarboxylating 2OG to form succinate and carbon dioxide. The enzyme produces ethylene, a gas that is widely used as a building block in the production of various plastics, detergents, surfactants, antifreeze, solvents, and other important industrial materials. And ethylene is a plant hormone that plays an important role in growth and development. The ethylene-forming reaction is not intrinsically linked to L-Arg hydroxylation); Pseudomonas savastanoi pv. phaseolicola [Martinez 2016]
- physiological function (the ethylene-forming enzyme (Efe) from Pseudomonas syringae pv. phaseolicola PK2 (the Kudzu strain) catalyzes the conversion of the ubiquitous tricarboxylic acid cycle intermediate 2-oxoglutarate into ethylene); Pseudomonas savastanoi pv. phaseolicola [Veetil 2017]

Variants:
- a loop deletion mutant is inactive; Pseudomonas savastanoi pv. phaseolicola, Pseudomonas syringae pv. pisi [Johansson 2017]
- construction of a glycogen-synthesis knockout mutant (DELTAglgC) to raise the intracellular amounts of the key Efe substrate, 2-oxoglutarate, from which ethylene is formed. Introduction of the ethylene biosynthetic pathway in mutant DELTAglgC. Under nitrogen limiting conditions, the glycogen knockout strain has increased intracellular 2-oxoglutarate levels, but the ethylene production is lower in the mutant strain than in the wild-type strain; Pseudomonas savastanoi pv. phaseolicola [Veetil 2017]
- improvement of ethylene forming enzyme expression in Escherichia coli, method optimization, overview. Because L-arginine is a co-substrate of 2-oxoglutarate for the production of ethylene, L-arginine availability is improved via deregulation of L-arginine biosynthesis. In Escherichia coli, arginine biosynthesis is controlled by a regulatory protein encoded by argR. Knockout of gene argR alleviates regulation of arginine biosynthesis resulting in increased arginine availability. The removal of arginine biosynthesis regulation in the DELTAargR Escherichia coli mutant strain improves production of ethylene by 36% compared to the wild-type strain. Knockout of both small and large subunits of the native glutamate synthase (gltBD) might increase 2-oxoglutarate accumulation and production of ethylene. The removal of a third 2-oxoglutarate-consuming pathway, 2-oxoglutarate dehydrogenase (sucA), is also explored. This enzyme catalyzes the formation of succinyl-CoA and CO2 from AKG, and deletion of sucA results in increased 2-oxoglutarate levels in batch culture; Pseudomonas syringae [Lynch 2016]
- introduction of a gene encoding a chimeric protein consisting of EFE and beta-glucuronidase GUS into the tobacco genome using a binary vector which directs expression of the EFE-GUS fusion protein under the control of constitutive promoter of cauliflower mosaic virus 35S RNA; Pseudomonas syringae [Araki 2000]
- A198V (site-directed mutagenesis, the mutant produces large amounts of L-DELTA1-pyrroline-5-carboxylate but very little ethylene); Pseudomonas savastanoi pv. phaseolicola [Martinez 2017]
- A199G (site-directed mutagenesis, the mutant shows reduced activity compared to the wild-type enzyme); Pseudomonas savastanoi pv. phaseolicola, Pseudomonas syringae pv. pisi [Johansson 2017]
- A281V (site-directed mutagenesis, the mutant produces low levels of products in comparison to the wild-type enzyme); Pseudomonas savastanoi pv. phaseolicola [Martinez 2017]
- C280F (site-directed mutagenesis, the mutant shows reduced activity compared to the wild-type enzyme); Pseudomonas savastanoi pv. phaseolicola, Pseudomonas syringae pv. pisi [Johansson 2017]
- D191A (site-directed mutagenesis, inactive mutant); Pseudomonas savastanoi pv. phaseolicola, Pseudomonas syringae pv. pisi [Johansson 2017]
- D191E (the D191E variant degrades L-Arg and 2-oxoglutarate to pyrroline-5-carboxylate (again detected after reduction to proline and Fmoc derivatization) and succinate nearly stoichiometrically, with only about 5% of the cosubstrate being fragmented to ethylene); Pseudomonas savastanoi pv. phaseolicola [Copeland 2021]
- E235D (site-directed mutagenesis, the mutant shows activity similar to the wild-type enzyme); Pseudomonas savastanoi pv. phaseolicola, Pseudomonas syringae pv. pisi [Johansson 2017]
- E84D (site-directed mutagenesis, the mutant does not produce ethylene); Pseudomonas savastanoi pv. phaseolicola [Zhang 2017]
- E84Q (site-directed mutagenesis, the mutant does not produce ethylene); Pseudomonas savastanoi pv. phaseolicola [Zhang 2017]
- F278Y (site-directed mutagenesis, the mutant shows increased activity compared to the wild-type enzyme); Pseudomonas savastanoi pv. phaseolicola, Pseudomonas syringae pv. pisi [Johansson 2017]
- F283A (site-directed mutagenesis, replacing F283 by tryptophan, tyrosine, arginine, alanine, and valine leads to the near elimination of ethylene production); Pseudomonas savastanoi pv. phaseolicola [Martinez 2017]
- F283R (site-directed mutagenesis, replacing F283 by tryptophan, tyrosine, arginine, alanine, and valine leads to the near elimination of ethylene production); Pseudomonas savastanoi pv. phaseolicola [Martinez 2017]
- F283V (site-directed mutagenesis, replacing F283 by tryptophan, tyrosine, arginine, alanine, and valine leads to the near elimination of ethylene production); Pseudomonas savastanoi pv. phaseolicola [Martinez 2017]
- F283Y (site-directed mutagenesis, replacing F283 by tryptophan, tyrosine, arginine, alanine, and valine leads to the near elimination of ethylene production); Pseudomonas savastanoi pv. phaseolicola [Martinez 2017]
- H116Q (kcat value decreases to 2.4% of wild-type. Mutant is more thermolabile than wild-type); Pseudomonas syringae [Nagahama 1998]
- H116Q (site-directed mutagenesis, the mutant shows reduced activity compared to the wild-type enzyme); Pseudomonas savastanoi pv. phaseolicola [Martinez 2017]
- H168Q (kcat value decreases to 3% of wild-type. Mutant is more thermolabile than wild-type); Pseudomonas syringae [Nagahama 1998]
- H169Q (kcat value decreases to 9.3% of wild-type. Mutant is more thermolabile than wild-type); Pseudomonas syringae [Nagahama 1998]
- H169Q (site-directed mutagenesis, the mutant shows reduced activity compared to the wild-type enzyme); Pseudomonas savastanoi pv. phaseolicola [Martinez 2017]
- H189A (site-directed mutagenesis, inactive mutant); Pseudomonas savastanoi pv. phaseolicola, Pseudomonas syringae pv. pisi [Johansson 2017]
- H189Q (complete loss of activity); Pseudomonas syringae [Nagahama 1998]
- H233A (site-directed mutagenesis, the mutant shows increased activity compared to the wild-type enzyme); Pseudomonas savastanoi pv. phaseolicola, Pseudomonas syringae pv. pisi [Johansson 2017]
- H233Q (complete loss of activity); Pseudomonas syringae [Nagahama 1998]
- H233Q (site-directed mutagenesis, inactive mutant); Pseudomonas savastanoi pv. phaseolicola [Martinez 2017]
- H268A (site-directed mutagenesis, inactive mutant); Pseudomonas savastanoi pv. phaseolicola, Pseudomonas syringae pv. pisi [Johansson 2017]
- H268Q (kcat value decreases to 1.8% of wild-type); Pseudomonas syringae [Nagahama 1998]
- H284Q (kcat value decreases to 2% of wild-type. Mutant is more thermolabile than wild-type); Pseudomonas syringae [Nagahama 1998]
- H284Q (site-directed mutagenesis, the mutant shows reduced activity compared to the wild-type enzyme); Pseudomonas savastanoi pv. phaseolicola [Martinez 2017]
- H305Q (kcat value decreases to 40% of wild-type); Pseudomonas syringae [Nagahama 1998]
- H309Q (kcat value decreases to 3.3% of wild-type. Mutant is more thermolabile than wild-type); Pseudomonas syringae [Nagahama 1998]
- H309Q (site-directed mutagenesis, the mutant shows reduced activity compared to the wild-type enzyme); Pseudomonas savastanoi pv. phaseolicola [Martinez 2017]
- H335Q (kcat value decreases to 60% of wild-type); Pseudomonas syringae [Nagahama 1998]
- I254M (site-directed mutagenesis, the mutant shows activity similar to the wild-type enzyme); Pseudomonas savastanoi pv. phaseolicola, Pseudomonas syringae pv. pisi [Johansson 2017]
- I304N (site-directed mutagenesis, inactive mutant); Pseudomonas savastanoi pv. phaseolicola, Pseudomonas syringae pv. pisi [Johansson 2017]
- I322V (site-directed mutagenesis, the mutant shows increased activity compared to the wild-type enzyme); Pseudomonas savastanoi pv. phaseolicola, Pseudomonas syringae pv. pisi [Johansson 2017]
- L22M (site-directed mutagenesis, the mutant shows activity similar to the wild-type enzyme); Pseudomonas savastanoi pv. phaseolicola, Pseudomonas syringae pv. pisi [Johansson 2017]
- R171A (site-directed mutagenesis, the mutant does not produce ethylene); Pseudomonas savastanoi pv. phaseolicola [Zhang 2017]
- R171A (site-directed mutagenesis, the mutant is soluble, it produces no detectable ethylene); Pseudomonas savastanoi pv. phaseolicola [Martinez 2017]
- R171K (site-directed mutagenesis, the mutant does not produce ethylene); Pseudomonas savastanoi pv. phaseolicola [Zhang 2017]
- R236S (site-directed mutagenesis, the mutant shows reduced activity compared to the wild-type enzyme); Pseudomonas savastanoi pv. phaseolicola, Pseudomonas syringae pv. pisi [Johansson 2017]
- R277A (site-directed mutagenesis, the mutant is expressed in inclusion bodies); Pseudomonas savastanoi pv. phaseolicola [Martinez 2017]
- R316A (site-directed mutagenesis, the mutant shows reduced ethylene production compared to the wild-type enzyme); Pseudomonas savastanoi pv. phaseolicola [Zhang 2017]
- R316K (site-directed mutagenesis, the mutant shows reduced ethylene production compared to the wild-type enzyme); Pseudomonas savastanoi pv. phaseolicola [Zhang 2017]
- V172T (site-directed mutagenesis, the mutant shows activity similar to the wild-type enzyme); Pseudomonas savastanoi pv. phaseolicola, Pseudomonas syringae pv. pisi [Johansson 2017]
- V196F (site-directed mutagenesis, the mutant is expressed in inclusion bodies); Pseudomonas savastanoi pv. phaseolicola [Martinez 2017]
- V212Y/E213S (site-directed mutagenesis, the mutant shows reduced activity compared to the wild-type enzyme); Pseudomonas savastanoi pv. phaseolicola, Pseudomonas syringae pv. pisi [Johansson 2017]
- Y172F (site-directed mutagenesis, the mutant shows reduced ethylene production compared to the wild-type enzyme); Pseudomonas savastanoi pv. phaseolicola [Zhang 2017]

References:
[Fukuda 1992a] Fukuda, H.; Ogawa, T.; Tazaki, M.; Nagahama, K.; Fujii, T.; Tanase, S.; Morino, Y. Two reactions are simultaneously catalyzed by a single enzyme: The arginine-dependent simultaneous formation of two products, ethylene and succinate, from 2-oxoglutarate by an enzyme from Pseudomonas syringae (1992), Biochem. Biophys. Res. Commun., 188, 483-489.
[Fukuda 1992b] Fukuda, H.; Ogawa, T.; Ishihara, K.; Fujii, T.; Nagahama, K.; Omata, T.; Inoue, Y.; Tanase, S.; Morino, Y. Molecular cloning in Escherichia coli, expression, and nucleotide sequence of the gene for the ethylene-forming enzyme of Pseudomonas syringae pv. phaseolicola PK2 (1992), Biochem. Biophys. Res. Commun., 188, 826-832.
[Nagahama 1998] Nagahama, K.; Yoshino, K.; Matsuoka, M.; Tanase, S.; Ogawa, T.; Fukuda, H. Site-directed mutagenesis of histidine residues in the ethylene-forming enzyme from Pseudomonas syringae (1998), J. Ferment. Bioeng., 85, 255-258.
[Nagahama 1991] Nagahama, K.; Ogawa, T.; Fujii, T.; Tazaki, M.; Tanase, S.; Morino, Y.; Fukuda, H. Purification and properties of an ethylene-forming enzyme from Pseudomonas syringae pv. Phaseolicola PK2 (1991), J. Gen. Microbiol., 137, 2281-2286.
[Araki 2000] Araki, S.; Matsuoka, M.; Tanaka, M.; Ogawa, T. Ethylene formation and phenotypic analysis of transgenic tobacco plants expressing a bacterial ethylene-forming enzyme (2000), Plant Cell Physiol., 41, 327-334.
[Johansson 2013] Johansson, N.; Quehl, P.; Norbeck, J.; Larsson, C. Identification of factors for improved ethylene production via the ethylene forming enzyme in chemostat cultures of Saccharomyces cerevisiae (2013), Microb. Cell Fact., 12, 89.
[Martinez 2016] Martinez, S.; Hausinger, R.P. Biochemical and spectroscopic characterization of the non-heme Fe(II)- and 2-oxoglutarate-dependent ethylene-forming enzyme from Pseudomonas syringae pv. phaseolicola PK2 (2016), Biochemistry, 55, 5989-5999 .
[Eckert 2014] Eckert, C.; Xu, W.; Xiong, W.; Lynch, S.; Ungerer, J.; Tao, L.; Gill, R.; Maness, P.; Yu, J. Ethylene-forming enzyme and bioethylene production (2014), Biotechnol. Biofuels, 7, 33 .
[Martinez 2017] Martinez, S.; Fellner, M.; Herr, C.Q.; Ritchie, A.; Hu, J.; Hausinger, R.P. Structures and mechanisms of the non-heme Fe(II)- and 2-oxoglutarate-dependent ethylene-forming enzyme Substrate binding creates a twist (2017), J. Am. Chem. Soc., 139, 11980-11988 .
[Veetil 2017] Veetil, V.P.; Angermayr, S.A.; Hellingwerf, K.J. Ethylene production with engineered Synechocystis sp PCC 6803 strains (2017), Microb. Cell Fact., 16, 34 .
[Zhang 2017] Zhang, Z.; Smart, T.J.; Choi, H.; Hardy, F.; Lohans, C.T.; Abboud, M.I.; Richardson, M.S.W.; Paton, R.S.; McDonough, M.A.; Schofield, C.J. Structural and stereoelectronic insights into oxygenase-catalyzed formation of ethylene from 2-oxoglutarate (2017), Proc. Natl. Acad. Sci. USA, 114, 4667-4672 .
[Lynch 2016] Lynch, S.; Eckert, C.; Yu, J.; Gill, R.; Maness, P.C. Overcoming substrate limitations for improved production of ethylene in E. coli (2016), Biotechnol. Biofuels, 9, 3-13 .
[Johansson 2017] Johansson, N.; Persson, K.; Norbeck, J.; Larsson, C. Expression of NADH-oxidases enhances ethylene productivity in Saccharomyces cerevisiae expressing the bacterial EFE (2017), Biotechnol. Bioprocess Eng., 22, 195-199 .
[Li 2018] Li, M.; Martinez, S.; Hausinger, R.P.; Emerson, J.P. Thermodynamics of iron(II) and substrate binding to the ethylene-forming enzyme (2018), Biochemistry, 57, 5696-5705 .
[Copeland 2021] Copeland, R.A.; Davis, K.M.; Shoda, T.K.C.; Blaesi, E.J.; Boal, A.K.; Krebs, C.; Bollinger, J.M. An iron(IV)-oxo intermediate initiating L-arginine oxidation but not ethylene production by the 2-oxoglutarate-dependent oxygenase, ethylene-forming enzyme (2021), J. Am. Chem. Soc., 143, 2293-2303 .
[Xue 2019] Xue, J.; Lu, J.; Lai, W. Mechanistic insights into a non-heme 2-oxoglutarate-dependent ethylene-forming enzyme selectivity of ethylene-formation versusl-Arg hydroxylation (2019), Phys. Chem. Chem. Phys., 21, 9957-9968 .